Automatic matches of the figure's words to Homo sapiens gene names (unchecked): SERPINF2, AXL, TFAP2A

Caption: Model for mechanisms governing w2 proliferation. An AG-dependent inhibitory pathway (black box) regulates an unknown molecule (S) that can elicit a block in w2 proliferation. In wild type, S is produced in w3 (or w4) and then is transmitted to w2 (dashed line), where it activates an inhibitor (I). Note that the signaling molecule could be the inhibitor. Inhibition is overcome by two w2 promoting mechanisms. First, AP2, LUG, SAP, SEU, and ANT genes repress AG transcription in w2. Ectopic expression of AG antagonizes AP1 transcription (, ). Second, an AP1- and UFO-dependent pathway functions downstream of AG to overcome the action of I.
Paper: The F-box-containing protein UFO and AGAMOUS participate in antagonistic pathways governing early petal development in Arabidopsis. Tim Durfee, et al. Proc Natl Acad Sci U S A. 2003 Jul 8;100(14):8571-8576. PMC166270, F7
Pathway figure: Model for mechanisms governing w2 proliferation
